Collagen biosynthesis and modifying enzymes (part 6 of 9)

Organism: Homo sapiens
Source: Reactome R-HSA-1650814; GO: collagen fibril organization (GO:0030199)

Part of: Collagen formation

Steps, following the curated links (steps without a link are placed after those that make their inputs), 23 in all:

(19) Removal of fibrillar collagen N-propeptides
Inputs: Fibrillar procollagens
Outputs: Fibrillar procollagens -N
Takes place in: extracellular region
Catalyst: Procollagen N-proteinases, metalloendopeptidase activity (EC 3.4.24.-)
Fibrillar collagen is synthesized in the ER as procollagen with N- and C-terminal propeptides flanking the collagenous domain (Bellamy & Bornstein 1971). These propeptides, particularly the C-propeptide, inhibit fibril formation (Kadler et al. 1987). Type V collagen N-propeptide removal is partial, and reported to be mediated by BMP-1 which cleaves between the proline/arginine-rich protein domain and the variable domain of the alpha1 chain and between the small and the large collagenous domain of alpha3 chain (refs. in Colige et al. 2005).
Mutations in procollagen peptide type V (COL5A1) can cause diseases such as Ehlers-Danlos Sydrome. Majority of the cases result from haploinsufficiency of COL5A1 protein that may lead to a disorganised extracellular matrix. Moreover, other mutations result in structural defects which may in turn result in defective collagen fibrils. The accumulation and interaction of this defective collagen fibrils may lead to ER stress and other complications in the cell (Takahara K et al. 2002, Symoens S et al. 2012).
Where:
  Fibrillar procollagens = any of Procollagen type I, Procollagen type II, Procollagen type III, Procollagen type V, Procollagen type XI, Procollagen type XXIV, Procollagen type XXVII
  Procollagen type I = complex of Alpha-2(I) propeptides, 2 Alpha-1(I) propeptides
  Alpha-2(I) propeptides = any of 3x4Hyp-3Hyp-GalHyl-COL1A2(23-1366), 3x4Hyp-3Hyp-5Hyl-COL1A2(23-1366), 3x4Hyp-3Hyp-GlcGalHyl-COL1A2(23-1366), 3x4Hyp-3Hyp-COL1A2(23-1366), 3x4Hyp-GalHyl-COL1A2(23-1366), 3x4Hyp-5Hyl-COL1A2(23-1366), 3x4Hyp-GlcGalHyl-COL1A2(23-1366), 3x4Hyp-COL1A2(23-1366), GalHyl-COL1A2(23-1366), 5Hyl-COL1A2(23-1366), COL1A2(23-1366), GlcGalHyl-COL1A2(23-1366)
  3x4Hyp-3Hyp-GalHyl-COL1A2(23-1366): with 3 x (2S,4R)-4-hydroxyproline, (2S,3S)-3-hydroxyproline, O5-galactosyl-L-hydroxylysine
  3x4Hyp-3Hyp-5Hyl-COL1A2(23-1366): with 3 x (2S,4R)-4-hydroxyproline, (2S,3S)-3-hydroxyproline, (2S,5R)-5-hydroxylysine
  3x4Hyp-3Hyp-GlcGalHyl-COL1A2(23-1366): with 3 x (2S,4R)-4-hydroxyproline, (2S,3S)-3-hydroxyproline, O5-glucosylgalactosyl-L-hydroxylysine
  3x4Hyp-3Hyp-COL1A2(23-1366): with 3 x (2S,4R)-4-hydroxyproline, (2S,3S)-3-hydroxyproline
  3x4Hyp-GalHyl-COL1A2(23-1366): with 3 x (2S,4R)-4-hydroxyproline, O5-galactosyl-L-hydroxylysine
  3x4Hyp-5Hyl-COL1A2(23-1366): with 3 x (2S,4R)-4-hydroxyproline, (2S,5R)-5-hydroxylysine
  3x4Hyp-GlcGalHyl-COL1A2(23-1366): with 3 x (2S,4R)-4-hydroxyproline, O5-glucosylgalactosyl-L-hydroxylysine
  3x4Hyp-COL1A2(23-1366): with 3 x (2S,4R)-4-hydroxyproline
  GalHyl-COL1A2(23-1366): with O5-galactosyl-L-hydroxylysine
  5Hyl-COL1A2(23-1366): with (2S,5R)-5-hydroxylysine
  GlcGalHyl-COL1A2(23-1366): with O5-glucosylgalactosyl-L-hydroxylysine
  Alpha-1(I) propeptides = any of COL1A1(23-1464), 3x4Hyp-COL1A1(23-1464), 3x4Hyp-3Hyp-COL1A1(23-1464), 5Hyl-COL1A1(23-1464), 3x4Hyp-5Hyl-COL1A1(23-1464), 3x4Hyp-GalHyl-COL1A1(23-1464), 3x4Hyp-GlcGalHyl-COL1A1(23-1464), 3x4Hyp-3Hyp-5Hyl-COL1A1(23-1464), 3x4Hyp-3Hyp-GalHyl-COL1A1(23-1464), 3x4Hyp-3Hyp-GlcGalHyl-COL1A1(23-1464), GalHyl-COL1A1(23-1464), GlcGalHyl-COL1A1(23-1464)
  3x4Hyp-COL1A1(23-1464): with 3 x (2S,4R)-4-hydroxyproline
  3x4Hyp-3Hyp-COL1A1(23-1464): with 3 x (2S,4R)-4-hydroxyproline, (2S,3S)-3-hydroxyproline
  5Hyl-COL1A1(23-1464): with (2S,5R)-5-hydroxylysine
  3x4Hyp-5Hyl-COL1A1(23-1464): with 3 x (2S,4R)-4-hydroxyproline, (2S,5R)-5-hydroxylysine
  3x4Hyp-GalHyl-COL1A1(23-1464): with 3 x (2S,4R)-4-hydroxyproline, O5-galactosyl-L-hydroxylysine
  3x4Hyp-GlcGalHyl-COL1A1(23-1464): with 3 x (2S,4R)-4-hydroxyproline, O5-glucosylgalactosyl-L-hydroxylysine
  3x4Hyp-3Hyp-5Hyl-COL1A1(23-1464): with 3 x (2S,4R)-4-hydroxyproline, (2S,3S)-3-hydroxyproline, (2S,5R)-5-hydroxylysine
  3x4Hyp-3Hyp-GalHyl-COL1A1(23-1464): with 3 x (2S,4R)-4-hydroxyproline, (2S,3S)-3-hydroxyproline, O5-galactosyl-L-hydroxylysine
  3x4Hyp-3Hyp-GlcGalHyl-COL1A1(23-1464): with 3 x (2S,4R)-4-hydroxyproline, (2S,3S)-3-hydroxyproline, O5-glucosylgalactosyl-L-hydroxylysine
  GalHyl-COL1A1(23-1464): with O5-galactosyl-L-hydroxylysine
  GlcGalHyl-COL1A1(23-1464): with O5-glucosylgalactosyl-L-hydroxylysine
  Procollagen type II = complex of 3 Alpha-1(II) propeptides
  Alpha-1(II) propeptides = any of 3x4Hyp-3Hyp-GalHyl-COL2A1(26-1487), 3x4Hyp-3Hyp-5Hyl-COL2A1(26-1487), 3x4Hyp-3Hyp-GlcGalHyl-COL2A1(26-1487), 3x4Hyp-3Hyp-COL2A1(26-1487), 3x4Hyp-GalHyl-COL2A1(26-1487), 3x4Hyp-5Hyl-COL2A1(26-1487), 3x4Hyp-GlcGalHyl-COL2A1(26-1487), 3x4Hyp-COL2A1(26-1487), GalHyl-COL2A1(26-1487), 5Hyl-COL2A1(26-1487), COL2A1(26-1487), GlcGalHyl-COL2A1(26-1487)
  3x4Hyp-3Hyp-GalHyl-COL2A1(26-1487): with 3 x (2S,4R)-4-hydroxyproline, (2S,3S)-3-hydroxyproline, O5-galactosyl-L-hydroxylysine
  3x4Hyp-3Hyp-5Hyl-COL2A1(26-1487): with 3 x (2S,4R)-4-hydroxyproline, (2S,3S)-3-hydroxyproline, (2S,5R)-5-hydroxylysine
  3x4Hyp-3Hyp-GlcGalHyl-COL2A1(26-1487): with 3 x (2S,4R)-4-hydroxyproline, (2S,3S)-3-hydroxyproline, O5-glucosylgalactosyl-L-hydroxylysine
  3x4Hyp-3Hyp-COL2A1(26-1487): with 3 x (2S,4R)-4-hydroxyproline, (2S,3S)-3-hydroxyproline
  3x4Hyp-GalHyl-COL2A1(26-1487): with 3 x (2S,4R)-4-hydroxyproline, O5-galactosyl-L-hydroxylysine
  3x4Hyp-5Hyl-COL2A1(26-1487): with 3 x (2S,4R)-4-hydroxyproline, (2S,5R)-5-hydroxylysine
  3x4Hyp-GlcGalHyl-COL2A1(26-1487): with 3 x (2S,4R)-4-hydroxyproline, O5-glucosylgalactosyl-L-hydroxylysine
  3x4Hyp-COL2A1(26-1487): with 3 x (2S,4R)-4-hydroxyproline
  GalHyl-COL2A1(26-1487): with O5-galactosyl-L-hydroxylysine
  5Hyl-COL2A1(26-1487): with (2S,5R)-5-hydroxylysine
  GlcGalHyl-COL2A1(26-1487): with O5-glucosylgalactosyl-L-hydroxylysine
  Procollagen type III = complex of 3 Alpha-1(III) propeptides
  Alpha-1(III) propeptides = any of 3x4Hyp-3Hyp-GalHyl-COL3A1(24-1466), 3x4Hyp-3Hyp-5Hyl-COL3A1(24-1466), 3x4Hyp-3Hyp-GlcGalHyl-COL3A1(24-1466), 3x4Hyp-3Hyp-COL3A1(24-1466), 3x4Hyp-GalHyl-COL3A1(24-1466), 3x4Hyp-5Hyl-COL3A1(24-1466), 3x4Hyp-GlcGalHyl-COL3A1(24-1466), 3x4Hyp-COL3A1(24-1466), GalHyl-COL3A1(24-1466), 5Hyl-COL3A1(24-1466), COL3A1(24-1466), GlcGalHyl-COL3A1(24-1466)
  3x4Hyp-3Hyp-GalHyl-COL3A1(24-1466): with 3 x (2S,4R)-4-hydroxyproline, (2S,3S)-3-hydroxyproline, O5-galactosyl-L-hydroxylysine
  3x4Hyp-3Hyp-5Hyl-COL3A1(24-1466): with 3 x (2S,4R)-4-hydroxyproline, (2S,3S)-3-hydroxyproline, (2S,5R)-5-hydroxylysine
  3x4Hyp-3Hyp-GlcGalHyl-COL3A1(24-1466): with 3 x (2S,4R)-4-hydroxyproline, (2S,3S)-3-hydroxyproline, O5-glucosylgalactosyl-L-hydroxylysine
  3x4Hyp-3Hyp-COL3A1(24-1466): with 3 x (2S,4R)-4-hydroxyproline, (2S,3S)-3-hydroxyproline
  3x4Hyp-GalHyl-COL3A1(24-1466): with 3 x (2S,4R)-4-hydroxyproline, O5-galactosyl-L-hydroxylysine
  3x4Hyp-5Hyl-COL3A1(24-1466): with 3 x (2S,4R)-4-hydroxyproline, (2S,5R)-5-hydroxylysine
  3x4Hyp-GlcGalHyl-COL3A1(24-1466): with 3 x (2S,4R)-4-hydroxyproline, O5-glucosylgalactosyl-L-hydroxylysine
  3x4Hyp-COL3A1(24-1466): with 3 x (2S,4R)-4-hydroxyproline
  GalHyl-COL3A1(24-1466): with O5-galactosyl-L-hydroxylysine
  5Hyl-COL3A1(24-1466): with (2S,5R)-5-hydroxylysine
  GlcGalHyl-COL3A1(24-1466): with O5-glucosylgalactosyl-L-hydroxylysine
  Procollagen type V = any of Procollagen alpha-1(V)X2 alpha-2(V), Procollagen alpha-1-3(V), Procollagen alpha-3(V)
  Procollagen alpha-1(V)X2 alpha-2(V) = complex of 2 Alpha-1(V) propeptides, Alpha-2(V) propeptides
  Alpha-1(V) propeptides = any of 3x4Hyp-3Hyp-GalHyl-COL5A1(38-1838), 3x4Hyp-3Hyp-5Hyl-COL5A1(38-1838), 3x4Hyp-3Hyp-GlcGalHyl-COL5A1(38-1838), 3x4Hyp-3Hyp-COL5A1(38-1838), 3x4Hyp-GalHyl-COL5A1(38-1838), 3x4Hyp-5Hyl-COL5A1(38-1838), 3x4Hyp-GlcGalHyl-COL5A1(38-1838), 3x4Hyp-COL5A1(38-1838), GalHyl-COL5A1(38-1838), 5Hyl-COL5A1(38-1838), COL5A1(38-1838), GlcGalHyl-COL5A1(38-1838)
  3x4Hyp-3Hyp-GalHyl-COL5A1(38-1838): with 3 x (2S,4R)-4-hydroxyproline, (2S,3S)-3-hydroxyproline, O5-galactosyl-L-hydroxylysine
  3x4Hyp-3Hyp-5Hyl-COL5A1(38-1838): with 3 x (2S,4R)-4-hydroxyproline, (2S,3S)-3-hydroxyproline, (2S,5R)-5-hydroxylysine
  3x4Hyp-3Hyp-GlcGalHyl-COL5A1(38-1838): with 3 x (2S,4R)-4-hydroxyproline, (2S,3S)-3-hydroxyproline, O5-glucosylgalactosyl-L-hydroxylysine
  3x4Hyp-3Hyp-COL5A1(38-1838): with 3 x (2S,4R)-4-hydroxyproline, (2S,3S)-3-hydroxyproline
  3x4Hyp-GalHyl-COL5A1(38-1838): with 3 x (2S,4R)-4-hydroxyproline, O5-galactosyl-L-hydroxylysine
  3x4Hyp-5Hyl-COL5A1(38-1838): with 3 x (2S,4R)-4-hydroxyproline, (2S,5R)-5-hydroxylysine
  3x4Hyp-GlcGalHyl-COL5A1(38-1838): with 3 x (2S,4R)-4-hydroxyproline, O5-glucosylgalactosyl-L-hydroxylysine
  3x4Hyp-COL5A1(38-1838): with 3 x (2S,4R)-4-hydroxyproline
  GalHyl-COL5A1(38-1838): with O5-galactosyl-L-hydroxylysine
  5Hyl-COL5A1(38-1838): with (2S,5R)-5-hydroxylysine
  GlcGalHyl-COL5A1(38-1838): with O5-glucosylgalactosyl-L-hydroxylysine
  Alpha-2(V) propeptides = any of 3x4Hyp-3Hyp-GalHyl-COL5A2(27-1499), 3x4Hyp-3Hyp-5Hyl-COL5A2(27-1499), 3x4Hyp-3Hyp-GlcGalHyl-COL5A2(27-1499), 3x4Hyp-3Hyp-COL5A2(27-1499), 3x4Hyp-GalHyl-COL5A2(27-1499), 3x4Hyp-5Hyl-COL5A2(27-1499), 3x4Hyp-GlcGalHyl-COL5A2(27-1499), 3x4Hyp-COL5A2(27-1499), GalHyl-COL5A2(27-1499), 5Hyl-COL5A2(27-1499), COL5A2(27-1499), GlcGalHyl-COL5A2(27-1499)
  3x4Hyp-3Hyp-GalHyl-COL5A2(27-1499): with 3 x (2S,4R)-4-hydroxyproline, (2S,3S)-3-hydroxyproline, O5-galactosyl-L-hydroxylysine
  3x4Hyp-3Hyp-5Hyl-COL5A2(27-1499): with 3 x (2S,4R)-4-hydroxyproline, (2S,3S)-3-hydroxyproline, (2S,5R)-5-hydroxylysine
  3x4Hyp-3Hyp-GlcGalHyl-COL5A2(27-1499): with 3 x (2S,4R)-4-hydroxyproline, (2S,3S)-3-hydroxyproline, O5-glucosylgalactosyl-L-hydroxylysine
  3x4Hyp-3Hyp-COL5A2(27-1499): with 3 x (2S,4R)-4-hydroxyproline, (2S,3S)-3-hydroxyproline
  3x4Hyp-GalHyl-COL5A2(27-1499): with 3 x (2S,4R)-4-hydroxyproline, O5-galactosyl-L-hydroxylysine
  3x4Hyp-5Hyl-COL5A2(27-1499): with 3 x (2S,4R)-4-hydroxyproline, (2S,5R)-5-hydroxylysine
  3x4Hyp-GlcGalHyl-COL5A2(27-1499): with 3 x (2S,4R)-4-hydroxyproline, O5-glucosylgalactosyl-L-hydroxylysine
  3x4Hyp-COL5A2(27-1499): with 3 x (2S,4R)-4-hydroxyproline
  GalHyl-COL5A2(27-1499): with O5-galactosyl-L-hydroxylysine
  5Hyl-COL5A2(27-1499): with (2S,5R)-5-hydroxylysine
  GlcGalHyl-COL5A2(27-1499): with O5-glucosylgalactosyl-L-hydroxylysine
  Procollagen alpha-1-3(V) = complex of Alpha-1(V) propeptides, Alpha-3(V) propeptides, Alpha-2(V) propeptides
  Alpha-3(V) propeptides = any of 3x4Hyp-3Hyp-GalHyl-COL5A3, 3x4Hyp-3Hyp-5Hyl-COL5A3, 3x4Hyp-3Hyp-GlcGalHyl-COL5A3, 3x4Hyp-3Hyp-COL5A3, 3x4Hyp-GalHyl-COL5A3, 3x4Hyp-5Hyl-COL5A3, 3x4Hyp-GlcGalHyl-COL5A3, 3x4Hyp-COL5A3, GalHyl-COL5A3, 5Hyl-COL5A3, COL5A3, GlcGalHyl-COL5A3
  3x4Hyp-3Hyp-GalHyl-COL5A3: with 3 x (2S,4R)-4-hydroxyproline, (2S,3S)-3-hydroxyproline, O5-galactosyl-L-hydroxylysine
  3x4Hyp-3Hyp-5Hyl-COL5A3: with 3 x (2S,4R)-4-hydroxyproline, (2S,3S)-3-hydroxyproline, (2S,5R)-5-hydroxylysine
  3x4Hyp-3Hyp-GlcGalHyl-COL5A3: with 3 x (2S,4R)-4-hydroxyproline, (2S,3S)-3-hydroxyproline, O5-glucosylgalactosyl-L-hydroxylysine
  3x4Hyp-3Hyp-COL5A3: with 3 x (2S,4R)-4-hydroxyproline, (2S,3S)-3-hydroxyproline
  3x4Hyp-GalHyl-COL5A3: with 3 x (2S,4R)-4-hydroxyproline, O5-galactosyl-L-hydroxylysine
  3x4Hyp-5Hyl-COL5A3: with 3 x (2S,4R)-4-hydroxyproline, (2S,5R)-5-hydroxylysine
  3x4Hyp-GlcGalHyl-COL5A3: with 3 x (2S,4R)-4-hydroxyproline, O5-glucosylgalactosyl-L-hydroxylysine
  3x4Hyp-COL5A3: with 3 x (2S,4R)-4-hydroxyproline
  GalHyl-COL5A3: with O5-galactosyl-L-hydroxylysine
  5Hyl-COL5A3: with (2S,5R)-5-hydroxylysine
  GlcGalHyl-COL5A3: with O5-glucosylgalactosyl-L-hydroxylysine
  Procollagen alpha-3(V) = complex of 3 Alpha-3(V) propeptides
  Procollagen type XI = complex of Alpha-2(XI) propeptides, Alpha-1(XI) propeptides, Alpha-1(II) propeptides
  Alpha-2(XI) propeptides = any of 3x4Hyp-3Hyp-GalHyl-COL11A2, 3x4Hyp-3Hyp-5Hyl-COL11A2(28-1736), 3x4Hyp-3Hyp-GlcGalHyl-COL11A2(28-1736), 3x4Hyp-3Hyp-COL11A2, 3x4Hyp-GalHyl-COL11A2(28-1736), 3x4Hyp-5Hyl-COL11A2, 3x4Hyp-GlcGalHyl-COL11A2, GalHyl-COL11A2, 5Hyl-COL11A2(28-1736), COL11A2(28-1736), GlcGalHyl-COL11A2(28-1736), 3x4Hyp-COL11A2(28-1736)
  3x4Hyp-3Hyp-GalHyl-COL11A2: with 3 x (2S,4R)-4-hydroxyproline, (2S,3S)-3-hydroxyproline, O5-galactosyl-L-hydroxylysine
  3x4Hyp-3Hyp-5Hyl-COL11A2(28-1736): with 3 x (2S,4R)-4-hydroxyproline, (2S,3S)-3-hydroxyproline, (2S,5R)-5-hydroxylysine
  3x4Hyp-3Hyp-GlcGalHyl-COL11A2(28-1736): with 3 x (2S,4R)-4-hydroxyproline, (2S,3S)-3-hydroxyproline, O5-glucosylgalactosyl-L-hydroxylysine
  3x4Hyp-3Hyp-COL11A2: with 3 x (2S,4R)-4-hydroxyproline, (2S,3S)-3-hydroxyproline
  3x4Hyp-GalHyl-COL11A2(28-1736): with 3 x (2S,4R)-4-hydroxyproline, O5-galactosyl-L-hydroxylysine
  3x4Hyp-5Hyl-COL11A2: with 3 x (2S,4R)-4-hydroxyproline, (2S,5R)-5-hydroxylysine
  3x4Hyp-GlcGalHyl-COL11A2: with 3 x (2S,4R)-4-hydroxyproline, O5-glucosylgalactosyl-L-hydroxylysine
  GalHyl-COL11A2: with O5-galactosyl-L-hydroxylysine
  5Hyl-COL11A2(28-1736): with (2S,5R)-5-hydroxylysine
  GlcGalHyl-COL11A2(28-1736): with O5-glucosylgalactosyl-L-hydroxylysine
  3x4Hyp-COL11A2(28-1736): with 3 x (2S,4R)-4-hydroxyproline
  Alpha-1(XI) propeptides = any of 3x4Hyp-3Hyp-GalHyl-COL11A1(36-1806), 3x4Hyp-3Hyp-5Hyl-COL11A1(36-1806), 3x4Hyp-3Hyp-GlcGalHyl-COL11A1(36-1806), 3x4Hyp-3Hyp-COL11A1(36-1806), 3x4Hyp-GalHyl-COL11A1(36-1806), 3x4Hyp-5Hyl-COL11A1(36-1806), 3x4Hyp-GlcGalHyl-COL11A1(36-1806), 3x4Hyp-COL11A1(36-1806), GalHyl-COL11A1(36-1806), 5Hyl-COL11A1(36-1806), COL11A1(36-1806), GlcGalHyl-COL11A1(36-1806)
  3x4Hyp-3Hyp-GalHyl-COL11A1(36-1806): with 3 x (2S,4R)-4-hydroxyproline, (2S,3S)-3-hydroxyproline, O5-galactosyl-L-hydroxylysine
  3x4Hyp-3Hyp-5Hyl-COL11A1(36-1806): with 3 x (2S,4R)-4-hydroxyproline, (2S,3S)-3-hydroxyproline, (2S,5R)-5-hydroxylysine
  3x4Hyp-3Hyp-GlcGalHyl-COL11A1(36-1806): with 3 x (2S,4R)-4-hydroxyproline, (2S,3S)-3-hydroxyproline, O5-glucosylgalactosyl-L-hydroxylysine
  3x4Hyp-3Hyp-COL11A1(36-1806): with 3 x (2S,4R)-4-hydroxyproline, (2S,3S)-3-hydroxyproline
  3x4Hyp-GalHyl-COL11A1(36-1806): with 3 x (2S,4R)-4-hydroxyproline, O5-galactosyl-L-hydroxylysine
  3x4Hyp-5Hyl-COL11A1(36-1806): with 3 x (2S,4R)-4-hydroxyproline, (2S,5R)-5-hydroxylysine
  3x4Hyp-GlcGalHyl-COL11A1(36-1806): with 3 x (2S,4R)-4-hydroxyproline, O5-glucosylgalactosyl-L-hydroxylysine
  3x4Hyp-COL11A1(36-1806): with 3 x (2S,4R)-4-hydroxyproline
  GalHyl-COL11A1(36-1806): with O5-galactosyl-L-hydroxylysine
  5Hyl-COL11A1(36-1806): with (2S,5R)-5-hydroxylysine
  GlcGalHyl-COL11A1(36-1806): with O5-glucosylgalactosyl-L-hydroxylysine
  Procollagen type XXIV = complex of 3 Alpha-1(XXIV) propeptides
  Alpha-1(XXIV) propeptides = any of 3x4Hyp-3Hyp-GalHyl-COL24A1, 3x4Hyp-3Hyp-5Hyl-COL24A1, 3x4Hyp-3Hyp-GlcGalHyl-COL24A1, 3x4Hyp-3Hyp-COL24A1, 3x4Hyp-GalHyl-COL24A1, 3x4Hyp-5Hyl-COL24A1, 3x4Hyp-GlcGalHyl-COL24A1, 3x4Hyp-COL24A1, GalHyl-COL24A1, 5Hyl-COL24A1, GlcGalHyl-COL24A1, COL24A1
  3x4Hyp-3Hyp-GalHyl-COL24A1: with 3 x (2S,4R)-4-hydroxyproline, (2S,3S)-3-hydroxyproline, O5-galactosyl-L-hydroxylysine
  3x4Hyp-3Hyp-5Hyl-COL24A1: with 3 x (2S,4R)-4-hydroxyproline, (2S,3S)-3-hydroxyproline, (2S,5R)-5-hydroxylysine
  3x4Hyp-3Hyp-GlcGalHyl-COL24A1: with 3 x (2S,4R)-4-hydroxyproline, (2S,3S)-3-hydroxyproline, O5-glucosylgalactosyl-L-hydroxylysine
  3x4Hyp-3Hyp-COL24A1: with 3 x (2S,4R)-4-hydroxyproline, (2S,3S)-3-hydroxyproline
  3x4Hyp-GalHyl-COL24A1: with 3 x (2S,4R)-4-hydroxyproline, O5-galactosyl-L-hydroxylysine
  3x4Hyp-5Hyl-COL24A1: with 3 x (2S,4R)-4-hydroxyproline, (2S,5R)-5-hydroxylysine
  3x4Hyp-GlcGalHyl-COL24A1: with 3 x (2S,4R)-4-hydroxyproline, O5-glucosylgalactosyl-L-hydroxylysine
  3x4Hyp-COL24A1: with 3 x (2S,4R)-4-hydroxyproline
  GalHyl-COL24A1: with O5-galactosyl-L-hydroxylysine
  5Hyl-COL24A1: with (2S,5R)-5-hydroxylysine
  GlcGalHyl-COL24A1: with O5-glucosylgalactosyl-L-hydroxylysine
  Procollagen type XXVII = complex of 3 Alpha-1(XXVII) propeptides
  Alpha-1(XXVII) propeptides = any of 3x4Hyp-3Hyp-GalHyl-COL27A1(42-1860), 3x4Hyp-3Hyp-5Hyl-COL27A1(42-1860), 3x4Hyp-3Hyp-GlcGalHyl-COL27A1(42-1860), 3x4Hyp-3Hyp-COL27A1(42-1860), 3x4Hyp-GalHyl-COL27A1(42-1860), 3x4Hyp-5Hyl-COL27A1(42-1860), 3x4Hyp-GlcGalHyl-COL27A1(42-1860), 3x4Hyp-COL27A1(42-1860), GalHyl-COL27A1(42-1860), 5Hyl-COL27A1(42-1860), COL27A1(42-1860), GlcGalHyl-COL27A1(42-1860)
  3x4Hyp-3Hyp-GalHyl-COL27A1(42-1860): with 3 x (2S,4R)-4-hydroxyproline, (2S,3S)-3-hydroxyproline, O5-galactosyl-L-hydroxylysine
  3x4Hyp-3Hyp-5Hyl-COL27A1(42-1860): with 3 x (2S,4R)-4-hydroxyproline, (2S,3S)-3-hydroxyproline, (2S,5R)-5-hydroxylysine
  3x4Hyp-3Hyp-GlcGalHyl-COL27A1(42-1860): with 3 x (2S,4R)-4-hydroxyproline, (2S,3S)-3-hydroxyproline, O5-glucosylgalactosyl-L-hydroxylysine
  3x4Hyp-3Hyp-COL27A1(42-1860): with 3 x (2S,4R)-4-hydroxyproline, (2S,3S)-3-hydroxyproline
  3x4Hyp-GalHyl-COL27A1(42-1860): with 3 x (2S,4R)-4-hydroxyproline, O5-galactosyl-L-hydroxylysine
  3x4Hyp-5Hyl-COL27A1(42-1860): with 3 x (2S,4R)-4-hydroxyproline, (2S,5R)-5-hydroxylysine
  3x4Hyp-GlcGalHyl-COL27A1(42-1860): with 3 x (2S,4R)-4-hydroxyproline, O5-glucosylgalactosyl-L-hydroxylysine
  3x4Hyp-COL27A1(42-1860): with 3 x (2S,4R)-4-hydroxyproline
  GalHyl-COL27A1(42-1860): with O5-galactosyl-L-hydroxylysine
  5Hyl-COL27A1(42-1860): with (2S,5R)-5-hydroxylysine
  GlcGalHyl-COL27A1(42-1860): with O5-glucosylgalactosyl-L-hydroxylysine
  Fibrillar procollagens -N = any of Procollagen type I -N, Procollagen type II -N, Procollagen type III -N, Procollagen type V -N, Procollagen type XI -N, Procollagen type XXIV -N, Procollagen type XXVII -N
  Procollagen type I -N = complex of 2 Alpha-1(I) -N propeptides, Alpha-2(I) -N propeptides
  Alpha-1(I) -N propeptides = any of COL1A1(162-1464), 3x4Hyp-COL1A1(162-1464), 3x4Hyp-3Hyp-COL1A1(162-1464), 5Hyl-COL1A1(162-1464), 3x4Hyp-5Hyl-COL1A1(162-1464), 3x4Hyp-GalHyl-COL1A1(162-1464), 3x4Hyp-GlcGalHyl-COL1A1(162-1464), 3x4Hyp-3Hyp-5Hyl-COL1A1(162-1464), 3x4Hyp-3Hyp-GalHyl-COL1A1(162-1464), 3x4Hyp-3Hyp-GlcGalHyl-COL1A1(162-1464), GalHyl-COL1A1(162-1464), GlcGalHyl-COL1A1(162-1464)
  3x4Hyp-COL1A1(162-1464): with 3 x (2S,4R)-4-hydroxyproline
  3x4Hyp-3Hyp-COL1A1(162-1464): with 3 x (2S,4R)-4-hydroxyproline, (2S,3S)-3-hydroxyproline
  5Hyl-COL1A1(162-1464): with (2S,5R)-5-hydroxylysine
  3x4Hyp-5Hyl-COL1A1(162-1464): with 3 x (2S,4R)-4-hydroxyproline, (2S,5R)-5-hydroxylysine
  3x4Hyp-GalHyl-COL1A1(162-1464): with 3 x (2S,4R)-4-hydroxyproline, O5-galactosyl-L-hydroxylysine
  3x4Hyp-GlcGalHyl-COL1A1(162-1464): with 3 x (2S,4R)-4-hydroxyproline, O5-glucosylgalactosyl-L-hydroxylysine
  3x4Hyp-3Hyp-5Hyl-COL1A1(162-1464): with 3 x (2S,4R)-4-hydroxyproline, (2S,3S)-3-hydroxyproline, (2S,5R)-5-hydroxylysine
  3x4Hyp-3Hyp-GalHyl-COL1A1(162-1464): with 3 x (2S,4R)-4-hydroxyproline, (2S,3S)-3-hydroxyproline, O5-galactosyl-L-hydroxylysine
  3x4Hyp-3Hyp-GlcGalHyl-COL1A1(162-1464): with 3 x (2S,4R)-4-hydroxyproline, (2S,3S)-3-hydroxyproline, O5-glucosylgalactosyl-L-hydroxylysine
  GalHyl-COL1A1(162-1464): with O5-galactosyl-L-hydroxylysine
  GlcGalHyl-COL1A1(162-1464): with O5-glucosylgalactosyl-L-hydroxylysine
  Alpha-2(I) -N propeptides = any of COL1A2(80-1366), 3x4Hyp-3Hyp-GalHyl-COL1A2(80-1366), 3x4Hyp-3Hyp-5Hyl-COL1A2(80-1366), 3x4Hyp-3Hyp-GlcGalHyl-COL1A2(80-1366), 3x4Hyp-3Hyp-COL1A2(80-1366), 3x4Hyp-5Hyl-COL1A2(80-1366), 3x4Hyp-GalHyl-COL1A2(80-1366), 3x4Hyp-GlcGalHyl-COL1A2(80-1366), 3x4Hyp-COL1A2(80-1366), GalHyl-COL1A2(80-1366), 5Hyl-COL1A2(80-1366), GlcGalHyl-COL1A2(80-1366)
  3x4Hyp-3Hyp-GalHyl-COL1A2(80-1366): with 3 x (2S,4R)-4-hydroxyproline, (2S,3S)-3-hydroxyproline, O5-galactosyl-L-hydroxylysine
  3x4Hyp-3Hyp-5Hyl-COL1A2(80-1366): with 3 x (2S,4R)-4-hydroxyproline, (2S,3S)-3-hydroxyproline, (2S,5R)-5-hydroxylysine
  3x4Hyp-3Hyp-GlcGalHyl-COL1A2(80-1366): with 3 x (2S,4R)-4-hydroxyproline, (2S,3S)-3-hydroxyproline, O5-glucosylgalactosyl-L-hydroxylysine
  3x4Hyp-3Hyp-COL1A2(80-1366): with 3 x (2S,4R)-4-hydroxyproline, (2S,3S)-3-hydroxyproline
  3x4Hyp-5Hyl-COL1A2(80-1366): with 3 x (2S,4R)-4-hydroxyproline, (2S,5R)-5-hydroxylysine
  3x4Hyp-GalHyl-COL1A2(80-1366): with 3 x (2S,4R)-4-hydroxyproline, O5-galactosyl-L-hydroxylysine
  3x4Hyp-GlcGalHyl-COL1A2(80-1366): with 3 x (2S,4R)-4-hydroxyproline, O5-glucosylgalactosyl-L-hydroxylysine
  3x4Hyp-COL1A2(80-1366): with 3 x (2S,4R)-4-hydroxyproline
  GalHyl-COL1A2(80-1366): with O5-galactosyl-L-hydroxylysine
  5Hyl-COL1A2(80-1366): with (2S,5R)-5-hydroxylysine
  GlcGalHyl-COL1A2(80-1366): with O5-glucosylgalactosyl-L-hydroxylysine
  Procollagen type II -N = complex of 3 Alpha-1(II) -N propeptides
  Alpha-1(II) -N propeptides = any of 3x4Hyp-3Hyp-GalHyl-COL2A1(26-1487), 3x4Hyp-3Hyp-5Hyl-COL2A1(182-1487), 3x4Hyp-3Hyp-GlcGalHyl-COL2A1(182-1487), 3x4Hyp-3Hyp-COL2A1(182-1487), 3x4Hyp-GalHyl-COL2A1(182-1487), 3x4Hyp-5Hyl-COL2A1(182-1487), 3x4Hyp-GlcGalHyl-COL2A1(182-1487), 3x4Hyp-COL2A1(182-1487), GalHyl-COL2A1(182-1487), 5Hyl-COL2A1(182-1487), COL2A1(182-1487), GlcGalHyl-COL2A1(182-1487)
  3x4Hyp-3Hyp-5Hyl-COL2A1(182-1487): with 3 x (2S,4R)-4-hydroxyproline, (2S,3S)-3-hydroxyproline, (2S,5R)-5-hydroxylysine
  3x4Hyp-3Hyp-GlcGalHyl-COL2A1(182-1487): with 3 x (2S,4R)-4-hydroxyproline, (2S,3S)-3-hydroxyproline, O5-glucosylgalactosyl-L-hydroxylysine
  3x4Hyp-3Hyp-COL2A1(182-1487): with 3 x (2S,4R)-4-hydroxyproline, (2S,3S)-3-hydroxyproline
  3x4Hyp-GalHyl-COL2A1(182-1487): with 3 x (2S,4R)-4-hydroxyproline, O5-galactosyl-L-hydroxylysine
  3x4Hyp-5Hyl-COL2A1(182-1487): with 3 x (2S,4R)-4-hydroxyproline, (2S,5R)-5-hydroxylysine
  3x4Hyp-GlcGalHyl-COL2A1(182-1487): with 3 x (2S,4R)-4-hydroxyproline, O5-glucosylgalactosyl-L-hydroxylysine
  3x4Hyp-COL2A1(182-1487): with 3 x (2S,4R)-4-hydroxyproline
  GalHyl-COL2A1(182-1487): with O5-galactosyl-L-hydroxylysine
  5Hyl-COL2A1(182-1487): with (2S,5R)-5-hydroxylysine
  GlcGalHyl-COL2A1(182-1487): with O5-glucosylgalactosyl-L-hydroxylysine
  Procollagen type III -N = complex of 3 Alpha-1(III) -N propeptides
  Alpha-1(III) -N propeptides = any of 3x4Hyp-3Hyp-GalHyl-COL3A1(154-1466), 3x4Hyp-3Hyp-5Hyl-COL3A1(154-1466), 3x4Hyp-3Hyp-GlcGalHyl-COL3A1(154-1466), 3x4Hyp-3Hyp-COL3A1(154-1466), 3x4Hyp-GalHyl-COL3A1(154-1466), 3x4Hyp-5Hyl-COL3A1(154-1466), 3x4Hyp-GlcGalHyl-COL3A1(154-1466), 3x4Hyp-COL3A1(154-1466), GalHyl-COL3A1(154-1466), 5Hyl-COL3A1(154-1466), COL3A1(154-1466), GlcGalHyl-COL3A1(154-1466)
  3x4Hyp-3Hyp-GalHyl-COL3A1(154-1466): with 3 x (2S,4R)-4-hydroxyproline, (2S,3S)-3-hydroxyproline, O5-galactosyl-L-hydroxylysine
  3x4Hyp-3Hyp-5Hyl-COL3A1(154-1466): with 3 x (2S,4R)-4-hydroxyproline, (2S,3S)-3-hydroxyproline, (2S,5R)-5-hydroxylysine
  3x4Hyp-3Hyp-GlcGalHyl-COL3A1(154-1466): with 3 x (2S,4R)-4-hydroxyproline, (2S,3S)-3-hydroxyproline, O5-glucosylgalactosyl-L-hydroxylysine
  3x4Hyp-3Hyp-COL3A1(154-1466): with 3 x (2S,4R)-4-hydroxyproline, (2S,3S)-3-hydroxyproline
  3x4Hyp-GalHyl-COL3A1(154-1466): with 3 x (2S,4R)-4-hydroxyproline, O5-galactosyl-L-hydroxylysine
  3x4Hyp-5Hyl-COL3A1(154-1466): with 3 x (2S,4R)-4-hydroxyproline, (2S,5R)-5-hydroxylysine
  3x4Hyp-GlcGalHyl-COL3A1(154-1466): with 3 x (2S,4R)-4-hydroxyproline, O5-glucosylgalactosyl-L-hydroxylysine
  3x4Hyp-COL3A1(154-1466): with 3 x (2S,4R)-4-hydroxyproline
  GalHyl-COL3A1(154-1466): with O5-galactosyl-L-hydroxylysine
  5Hyl-COL3A1(154-1466): with (2S,5R)-5-hydroxylysine
  GlcGalHyl-COL3A1(154-1466): with O5-glucosylgalactosyl-L-hydroxylysine
  Procollagen type V -N = any of Procollagen alpha-1(V)X2 alpha-2(V) -N trimer, Procollagen alpha-1-3(V) propeptide -N trimer, Procollagen alpha-3(V) -N trimer
  Procollagen alpha-1(V)X2 alpha-2(V) -N trimer = complex of Alpha-2(V) -N propeptides, 2 Alpha-1(V) -N propeptides
  Alpha-2(V) -N propeptides = any of 3x4Hyp-3Hyp-GalHyl-COL5A2(?-1499), 3x4Hyp-3Hyp-5Hyl-COL5A2(?-1499), 3x4Hyp-3Hyp-GlcGalHyl-COL5A2(?-1499), 3x4Hyp-3Hyp-COL5A2(?-1499), 3x4Hyp-GalHyl-COL5A2(?-1499), 3x4Hyp-5Hyl-COL5A2(?-1499), 3x4Hyp-GlcGalHyl-COL5A2(?-1499), 3x4Hyp-COL5A2(?-1499), GalHyl-COL5A2(?-1499), 5Hyl-COL5A2(?-1499), COL5A2(?-1499), GlcGalHyl-COL5A2(?-1499)
  3x4Hyp-3Hyp-GalHyl-COL5A2(?-1499): with 3 x (2S,4R)-4-hydroxyproline, (2S,3S)-3-hydroxyproline, O5-galactosyl-L-hydroxylysine
  3x4Hyp-3Hyp-5Hyl-COL5A2(?-1499): with 3 x (2S,4R)-4-hydroxyproline, (2S,3S)-3-hydroxyproline, (2S,5R)-5-hydroxylysine
  3x4Hyp-3Hyp-GlcGalHyl-COL5A2(?-1499): with 3 x (2S,4R)-4-hydroxyproline, (2S,3S)-3-hydroxyproline, O5-glucosylgalactosyl-L-hydroxylysine
  3x4Hyp-3Hyp-COL5A2(?-1499): with 3 x (2S,4R)-4-hydroxyproline, (2S,3S)-3-hydroxyproline
  3x4Hyp-GalHyl-COL5A2(?-1499): with 3 x (2S,4R)-4-hydroxyproline, O5-galactosyl-L-hydroxylysine
  3x4Hyp-5Hyl-COL5A2(?-1499): with 3 x (2S,4R)-4-hydroxyproline, (2S,5R)-5-hydroxylysine
  3x4Hyp-GlcGalHyl-COL5A2(?-1499): with 3 x (2S,4R)-4-hydroxyproline, O5-glucosylgalactosyl-L-hydroxylysine
  3x4Hyp-COL5A2(?-1499): with 3 x (2S,4R)-4-hydroxyproline
  GalHyl-COL5A2(?-1499): with O5-galactosyl-L-hydroxylysine
  5Hyl-COL5A2(?-1499): with (2S,5R)-5-hydroxylysine
  GlcGalHyl-COL5A2(?-1499): with O5-glucosylgalactosyl-L-hydroxylysine
  Alpha-1(V) -N propeptides = any of 3x4Hyp-3Hyp-GalHyl-COL5A1(?-1838), 3x4Hyp-3Hyp-5Hyl-COL5A1(?-1838), 3x4Hyp-3Hyp-GlcGalHyl-COL5A1(?-1838), 3x4Hyp-3Hyp-COL5A1(?-1838), 3x4Hyp-GalHyl-COL5A1(?-1838), 3x4Hyp-5Hyl-COL5A1(?-1838), 3x4Hyp-GlcGalHyl-COL5A1(?-1838), 3x4Hyp-COL5A1(?-1838), GalHyl-COL5A1(?-1838), 5Hyl-COL5A1(?-1838), COL5A1(?-1838), GlcGalHyl-COL5A1(?-1838)
  3x4Hyp-3Hyp-GalHyl-COL5A1(?-1838): with 3 x (2S,4R)-4-hydroxyproline, (2S,3S)-3-hydroxyproline, O5-galactosyl-L-hydroxylysine
  3x4Hyp-3Hyp-5Hyl-COL5A1(?-1838): with 3 x (2S,4R)-4-hydroxyproline, (2S,3S)-3-hydroxyproline, (2S,5R)-5-hydroxylysine
  3x4Hyp-3Hyp-GlcGalHyl-COL5A1(?-1838): with 3 x (2S,4R)-4-hydroxyproline, (2S,3S)-3-hydroxyproline, O5-glucosylgalactosyl-L-hydroxylysine
  3x4Hyp-3Hyp-COL5A1(?-1838): with 3 x (2S,4R)-4-hydroxyproline, (2S,3S)-3-hydroxyproline
  3x4Hyp-GalHyl-COL5A1(?-1838): with 3 x (2S,4R)-4-hydroxyproline, O5-galactosyl-L-hydroxylysine
  3x4Hyp-5Hyl-COL5A1(?-1838): with 3 x (2S,4R)-4-hydroxyproline, (2S,5R)-5-hydroxylysine
  3x4Hyp-GlcGalHyl-COL5A1(?-1838): with 3 x (2S,4R)-4-hydroxyproline, O5-glucosylgalactosyl-L-hydroxylysine
  3x4Hyp-COL5A1(?-1838): with 3 x (2S,4R)-4-hydroxyproline
  GalHyl-COL5A1(?-1838): with O5-galactosyl-L-hydroxylysine
  5Hyl-COL5A1(?-1838): with (2S,5R)-5-hydroxylysine
  GlcGalHyl-COL5A1(?-1838): with O5-glucosylgalactosyl-L-hydroxylysine
  Procollagen alpha-1-3(V) propeptide -N trimer = complex of Alpha-2(V) -N propeptides, Alpha-3(V) -N propeptides, Alpha-1(V) -N propeptides
  Alpha-3(V) -N propeptides = any of 3x4Hyp-3Hyp-GalHyl-COL5A3(?-1745), 3x4Hyp-3Hyp-5Hyl-COL5A3(?-1745), 3x4Hyp-3Hyp-GlcGalHyl-COL5A3(?-1745), 3x4Hyp-3Hyp-COL5A3(?-1745), 3x4Hyp-GalHyl-COL5A3(?-1745), 3x4Hyp-5Hyl-COL5A3(?-1745), 3x4Hyp-GlcGalHyl-COL5A3(?-1745), 3x4Hyp-COL5A3(?-1745), GalHyl-COL5A3(?-1745), 5Hyl-COL5A3(?-1745), COL5A3(?-1745), GlcGalHyl-COL5A3(?-1745)
  3x4Hyp-3Hyp-GalHyl-COL5A3(?-1745): with 3 x (2S,4R)-4-hydroxyproline, (2S,3S)-3-hydroxyproline, O5-galactosyl-L-hydroxylysine
  3x4Hyp-3Hyp-5Hyl-COL5A3(?-1745): with 3 x (2S,4R)-4-hydroxyproline, (2S,3S)-3-hydroxyproline, (2S,5R)-5-hydroxylysine
  3x4Hyp-3Hyp-GlcGalHyl-COL5A3(?-1745): with 3 x (2S,4R)-4-hydroxyproline, (2S,3S)-3-hydroxyproline, O5-glucosylgalactosyl-L-hydroxylysine
  3x4Hyp-3Hyp-COL5A3(?-1745): with 3 x (2S,4R)-4-hydroxyproline, (2S,3S)-3-hydroxyproline
  3x4Hyp-GalHyl-COL5A3(?-1745): with 3 x (2S,4R)-4-hydroxyproline, O5-galactosyl-L-hydroxylysine
  3x4Hyp-5Hyl-COL5A3(?-1745): with 3 x (2S,4R)-4-hydroxyproline, (2S,5R)-5-hydroxylysine
  3x4Hyp-GlcGalHyl-COL5A3(?-1745): with 3 x (2S,4R)-4-hydroxyproline, O5-glucosylgalactosyl-L-hydroxylysine
  3x4Hyp-COL5A3(?-1745): with 3 x (2S,4R)-4-hydroxyproline
  GalHyl-COL5A3(?-1745): with O5-galactosyl-L-hydroxylysine
  5Hyl-COL5A3(?-1745): with (2S,5R)-5-hydroxylysine
  GlcGalHyl-COL5A3(?-1745): with O5-glucosylgalactosyl-L-hydroxylysine
  Procollagen alpha-3(V) -N trimer = complex of 3 Alpha-3(V) -N propeptides
  Procollagen type XI -N = complex of Alpha-2(XI) -N propeptides, Alpha-1(XI) -N propeptides, Alpha-1(II) -N propeptides
  Alpha-2(XI) -N propeptides = any of 3x4Hyp-3Hyp-GalHyl-COL11A2(?-1736), 3x4Hyp-3Hyp-5Hyl-COL11A2(28-1736), 3x4Hyp-3Hyp-GlcGalHyl-COL11A2(28-1736), 3x4Hyp-3Hyp-COL11A2(?-1736), 3x4Hyp-GalHyl-COL11A2(28-1736), 3x4Hyp-5Hyl-COL11A2(?-1736), 3x4Hyp-GlcGalHyl-COL11A2(?-1736), GalHyl-COL11A2(?-1736), 5Hyl-COL11A2(28-1736), COL11A2(28-1736), GlcGalHyl-COL11A2(28-1736), 3x4Hyp-COL11A2(28-1736)
  3x4Hyp-3Hyp-GalHyl-COL11A2(?-1736): with 3 x (2S,4R)-4-hydroxyproline, (2S,3S)-3-hydroxyproline, O5-galactosyl-L-hydroxylysine
  3x4Hyp-3Hyp-COL11A2(?-1736): with 3 x (2S,4R)-4-hydroxyproline, (2S,3S)-3-hydroxyproline
  3x4Hyp-5Hyl-COL11A2(?-1736): with 3 x (2S,4R)-4-hydroxyproline, (2S,5R)-5-hydroxylysine
  3x4Hyp-GlcGalHyl-COL11A2(?-1736): with 3 x (2S,4R)-4-hydroxyproline, O5-glucosylgalactosyl-L-hydroxylysine
  GalHyl-COL11A2(?-1736): with O5-galactosyl-L-hydroxylysine
  Alpha-1(XI) -N propeptides = any of 3x4Hyp-3Hyp-GalHyl-COL11A1(512-1806), 3x4Hyp-3Hyp-5Hyl-COL11A1(512-1806), 3x4Hyp-3Hyp-GlcGalHyl-COL11A1(512-1806), 3x4Hyp-3Hyp-COL11A1(512-1806), 3x4Hyp-GalHyl-COL11A1(512-1806), 3x4Hyp-5Hyl-COL11A1(512-1806), 3x4Hyp-GlcGalHyl-COL11A1(512-1806), 3x4Hyp-COL11A1(512-1806), GalHyl-COL11A1(512-1806), 5Hyl-COL11A1(512-1806), COL11A1(512-1806), GlcGalHyl-COL11A1(512-1806)
  3x4Hyp-3Hyp-GalHyl-COL11A1(512-1806): with 3 x (2S,4R)-4-hydroxyproline, (2S,3S)-3-hydroxyproline, O5-galactosyl-L-hydroxylysine
  3x4Hyp-3Hyp-5Hyl-COL11A1(512-1806): with 3 x (2S,4R)-4-hydroxyproline, (2S,3S)-3-hydroxyproline, (2S,5R)-5-hydroxylysine
  3x4Hyp-3Hyp-GlcGalHyl-COL11A1(512-1806): with 3 x (2S,4R)-4-hydroxyproline, (2S,3S)-3-hydroxyproline, O5-glucosylgalactosyl-L-hydroxylysine
  3x4Hyp-3Hyp-COL11A1(512-1806): with 3 x (2S,4R)-4-hydroxyproline, (2S,3S)-3-hydroxyproline
  3x4Hyp-GalHyl-COL11A1(512-1806): with 3 x (2S,4R)-4-hydroxyproline, O5-galactosyl-L-hydroxylysine
  3x4Hyp-5Hyl-COL11A1(512-1806): with 3 x (2S,4R)-4-hydroxyproline, (2S,5R)-5-hydroxylysine
  3x4Hyp-GlcGalHyl-COL11A1(512-1806): with 3 x (2S,4R)-4-hydroxyproline, O5-glucosylgalactosyl-L-hydroxylysine
  3x4Hyp-COL11A1(512-1806): with 3 x (2S,4R)-4-hydroxyproline
  GalHyl-COL11A1(512-1806): with O5-galactosyl-L-hydroxylysine
  5Hyl-COL11A1(512-1806): with (2S,5R)-5-hydroxylysine
  GlcGalHyl-COL11A1(512-1806): with O5-glucosylgalactosyl-L-hydroxylysine
  Procollagen type XXIV -N = complex of 3 Alpha-1(XXIV) -N propeptides
  Alpha-1(XXIV) -N propeptides = any of 3x4Hyp-3Hyp-GalHyl-COL24A1(?-1714), 3x4Hyp-3Hyp-5Hyl-COL24A1(?-1714), 3x4Hyp-3Hyp-GlcGalHyl-COL24A1(?-1714), 3x4Hyp-3Hyp-COL24A1(?-1714), 3x4Hyp-GalHyl-COL24A1(?-1714), 3x4Hyp-5Hyl-COL24A1(?-1714), 3x4Hyp-GlcGalHyl-COL24A1(?-1714), GalHyl-COL24A1(?-1714), 5Hyl-COL24A1(?-1714), GlcGalHyl-COL24A1(?-1714), 3x4Hyp-COL24A1(?-1714), COL24A1(?-1714)
  3x4Hyp-3Hyp-GalHyl-COL24A1(?-1714): with 3 x (2S,4R)-4-hydroxyproline, (2S,3S)-3-hydroxyproline, O5-galactosyl-L-hydroxylysine
  3x4Hyp-3Hyp-5Hyl-COL24A1(?-1714): with 3 x (2S,4R)-4-hydroxyproline, (2S,3S)-3-hydroxyproline, (2S,5R)-5-hydroxylysine
  3x4Hyp-3Hyp-GlcGalHyl-COL24A1(?-1714): with 3 x (2S,4R)-4-hydroxyproline, (2S,3S)-3-hydroxyproline, O5-glucosylgalactosyl-L-hydroxylysine
  3x4Hyp-3Hyp-COL24A1(?-1714): with 3 x (2S,4R)-4-hydroxyproline, (2S,3S)-3-hydroxyproline
  3x4Hyp-GalHyl-COL24A1(?-1714): with 3 x (2S,4R)-4-hydroxyproline, O5-galactosyl-L-hydroxylysine
  3x4Hyp-5Hyl-COL24A1(?-1714): with 3 x (2S,4R)-4-hydroxyproline, (2S,5R)-5-hydroxylysine
  3x4Hyp-GlcGalHyl-COL24A1(?-1714): with 3 x (2S,4R)-4-hydroxyproline, O5-glucosylgalactosyl-L-hydroxylysine
  GalHyl-COL24A1(?-1714): with O5-galactosyl-L-hydroxylysine
  5Hyl-COL24A1(?-1714): with (2S,5R)-5-hydroxylysine
  GlcGalHyl-COL24A1(?-1714): with O5-glucosylgalactosyl-L-hydroxylysine
  3x4Hyp-COL24A1(?-1714): with 3 x (2S,4R)-4-hydroxyproline
  Procollagen type XXVII -N = complex of 3 Alpha-1(XXVII) -N propeptides
  Alpha-1(XXVII) -N propeptides = any of 3x4Hyp-3Hyp-GalHyl-COL27A1(625-1860), 3x4Hyp-3Hyp-5Hyl-COL27A1(625-1860), 3x4Hyp-3Hyp-GlcGalHyl-COL27A1(625-1860), 3x4Hyp-3Hyp-COL27A1(625-1860), 3x4Hyp-GalHyl-COL27A1(625-1860), 3x4Hyp-5Hyl-COL27A1(625-1860), 3x4Hyp-GlcGalHyl-COL27A1(625-1860), 3x4Hyp-COL27A1(625-1860), GalHyl-COL27A1(625-1860), 5Hyl-COL27A1(625-1860), COL27A1(625-1860), GlcGalHyl-COL27A1(625-1860)
  3x4Hyp-3Hyp-GalHyl-COL27A1(625-1860): with 3 x (2S,4R)-4-hydroxyproline, (2S,3S)-3-hydroxyproline, O5-galactosyl-L-hydroxylysine
  3x4Hyp-3Hyp-5Hyl-COL27A1(625-1860): with 3 x (2S,4R)-4-hydroxyproline, (2S,3S)-3-hydroxyproline, (2S,5R)-5-hydroxylysine
  3x4Hyp-3Hyp-GlcGalHyl-COL27A1(625-1860): with 3 x (2S,4R)-4-hydroxyproline, (2S,3S)-3-hydroxyproline, O5-glucosylgalactosyl-L-hydroxylysine
  3x4Hyp-3Hyp-COL27A1(625-1860): with 3 x (2S,4R)-4-hydroxyproline, (2S,3S)-3-hydroxyproline
  3x4Hyp-GalHyl-COL27A1(625-1860): with 3 x (2S,4R)-4-hydroxyproline, O5-galactosyl-L-hydroxylysine
  3x4Hyp-5Hyl-COL27A1(625-1860): with 3 x (2S,4R)-4-hydroxyproline, (2S,5R)-5-hydroxylysine
  3x4Hyp-GlcGalHyl-COL27A1(625-1860): with 3 x (2S,4R)-4-hydroxyproline, O5-glucosylgalactosyl-L-hydroxylysine
  3x4Hyp-COL27A1(625-1860): with 3 x (2S,4R)-4-hydroxyproline
  GalHyl-COL27A1(625-1860): with O5-galactosyl-L-hydroxylysine
  5Hyl-COL27A1(625-1860): with (2S,5R)-5-hydroxylysine
  GlcGalHyl-COL27A1(625-1860): with O5-glucosylgalactosyl-L-hydroxylysine
  Procollagen N-proteinases = any of ADAMTS2, ADAMTS3, ADAMTS14, BMP1
PMID: 4730803, 7622483, 3316206, 15788652, 4351174, 11408482, 12145749, 14499302, 16556917, 12646579, 5289249, 16046392, 10417273, 21967573, 4942180, 11741898
Leads to: step 20